MNXR203349: reaction in the MetaNetX namespace

Reaction: nitrite + AH2 + 3-oxopropanoate = 3-nitropropanoate + A + H2O
Not balanced or not checked.
Compounds:
- nitrite (MNXM107; chebi:16301), NO2, charge -1, SMILES O=N[O-]
- AH2 (MNXM1105763; chebi:17499), H4*, charge 0, SMILES [H][*]([H])([H])[H]
- 3-oxopropanoate (MNXM1368841; chebi:33190), C3H3O3, charge -1, SMILES O=CCC(=O)[O-]
- 3-nitropropanoate (MNXM1364455; chebi:59899), C3H4NO4, charge -1, SMILES O=C([O-])CC[N+](=O)[O-]
- A (MNXM35; chebi:13193), H4*, charge 0, SMILES [H][*]([H])([H])[H]
- H2O (WATER; mnx:WATER), H2O, charge 0, SMILES [H]O[H]

The same reaction in each source database:
- Rhea 81399: 3-nitropropanoate + A + H2O = 3-oxopropanoate + nitrite + AH2 + H(+)
